Text mining of the figure suggests these Homo sapiens genes: MTHFD1L, MTHFD2, TDH, SHMT2, SHMT1, PHGDH, MTHFD1

Caption: Nucleotide biosynthesis requires input of carbons from tetrahydrofolate (THF), glycine, and phosphoribosyl pyrophosphate (PRPP). PRPP is generated from glucose-derived carbons in the pentose phosphate pathway. Folate-derived THF can be metabolized in the cytosol or in mitochondria by the indicated enzymes. THF is converted to mTHF (methylene-tetrahydrofolate) in a cycle that is coupled to the conversion of serine to glycine. Serine, a major one-carbon donor for the synthesis of mTHF, can be imported from the extracellular milieu, synthesized from glycine, or from glucose-derived carbons. Glycine can be generated from serine or from threonine. In addition to nucleotide biosynthesis, one-carbon metabolism involving mTHF supports methionine and SAM production.Abbreviations: SHMT1 – Serine hydroxymethyltransferase 1, SHMT2 – Serine hydroxymethyltransferase 2, MTHFDL1 – 10-formyl-tetrahydrofolate synthetase, MTHFD1 –Methylenetetrahydrofolate dehydrogenase 1, MTHFD2 – Methylenetetrahydrofolate dehydrogenase 2, PSP – Phosphoserine phosphatase, TDH – Threonine dehydrogenase, PSAT1 –Phosphoserine aminotransferase, PHGDH – 3-Phosphoglycerate dehydrogenase, mTHF –Methylene-tetrahydrofolate, THF – Tetrahydrofolate, SAM – S-Adenosyl-methionine, G6PDH –Glucose-6-phosphate dehydrogenase, PRPP – Phosphoribosyl pyrophosphate.
Paper: Changing appetites: The adaptive advantages of fuel choice. Illana A. Stanley, et al. Trends Cell Biol. ;24(2):118-127. PMC3946676, Figure 2
Pathway figure: Changing appetites: The adaptive advantages of fuel choice
